MNXR159132: Lecithin-Cholesterol Acyltransferase, Formation of 1-Dihomo-Linolenoylglycerophosphoethanolamine (20:3, Delta 8, 11, 14)

Reaction: Cholesterol ester (from FULLR2) (MNXM10930) + 1-Dihomo-Linolenoylglycerophosphoethanolamine (20:3, Delta 8, 11, 14) (MNXM744828) = phosphatidylethanolamine (MNXM115) + cholesterol (MNXM726122)
Not balanced or not checked.
Compounds:
- Cholesterol ester (from FULLR2) (MNXM10930; biggM:xolest2_hs), C28H45O2*, charge 0, SMILES [*]C(=O)O[C@H]1CC[C@@]2(C)C(=CC[C@H]3[C@@H]4CC[C@H]([C@H](C)CCCC(C)C)[C@@]4(C)CC[C@@H]32)C1
- 1-Dihomo-Linolenoylglycerophosphoethanolamine (20:3, Delta 8, 11, 14) (MNXM744828; biggM:pedh203_hs), C25H46NO7P, charge 0, SMILES CCCCC/C=C\C/C=C\C/C=C\CCCCCCC(=O)OCC(O)COP(=O)([O-])OCC[NH3+]
- phosphatidylethanolamine (MNXM115; chebi:16038), C7H12NO8P*2, charge 0, SMILES [*]C(=O)OCC(COP(=O)(O)OCCN)OC([*])=O
- cholesterol (MNXM726122; chebi:16113), C27H46O, charge 0, SMILES CC(C)CCC[C@@H](C)[C@H]1CC[C@H]2[C@@H]3CC=C4C[C@@H](O)CC[C@]4(C)[C@H]3CC[C@]12C

The same reaction in each source database:
- BiGG LCAT43e (Lecithin-Cholesterol Acyltransferase, Formation of 1-Dihomo-Linolenoylglycerophosphoethanolamine (20:3, Delta 8, 11, 14)): Cholesterol ester (from FULLR2) + 1-Dihomo-Linolenoylglycerophosphoethanolamine (20:3, Delta 8, 11, 14) = Chsterol c + Phosphatidylethanolamine (homo sapiens)
